5'-(N7-Methyl 5'-triphosphoguanosine)-(2'-O-methyl-purine-ribonucleotide)-(2'-O-methyl-ribonucleotide)-[mRNA]
KEGG compound C20862

Properties
* Formula: C28H46N5O29P5R2(R1)(C5H8O6PR)n

Reactions
* S-Adenosyl-L-methionine + m7G(5')pppRm-mRNA <=> S-Adenosyl-L-homocysteine + 5'-(N7-Methyl 5'-triphosphoguanosine)-(2'-O-methyl-purine-ribonucleotide)-(2'-O-methyl-ribonucleotide)-[mRNA] (R10812, EC 2.1.1.296)

Comment
* Generic compound in reaction hierarchy
* R1 = adenine base or guanine base

Cross-references
* PubChem: 254741328
